Pyridoxal 5'-phosphate biosynthesis in Thermococcus kodakarensis (strain ATCC BAA-918 / JCM 12380 / KOD1) (Pyrococcus kodakaraensis (strain KOD1))

Class: Cofactor biosynthesis

Member: Pyridoxal 5'-phosphate synthase subunit PdxS, gene pdxS (TK0217), UniProt Q5JFR1, EC 4.3.3.6
  aldehydo-D-ribose 5-phosphate + D-glyceraldehyde 3-phosphate + L-glutamine = pyridoxal 5'-phosphate + L-glutamate + phosphate + 3 H2O + H(+) [RHEA:31507]
  Evidence for the pathway: by sequence model
Member: Pyridoxal 5'-phosphate synthase subunit PdxT, gene pdxT (TK0216), UniProt Q5JFR2, EC 4.3.3.6, 3.5.1.2
  aldehydo-D-ribose 5-phosphate + D-glyceraldehyde 3-phosphate + L-glutamine = pyridoxal 5'-phosphate + L-glutamate + phosphate + 3 H2O + H(+) [RHEA:31507]
  L-glutamine + H2O = L-glutamate + NH4(+) [RHEA:15889]
  Evidence for the pathway: by sequence model
